TAS2R10 (taste receptor, type 2, member 10)
Signalling relations curated in SPIKE. Organism: Homo sapiens.

Member of: TASTE2 (family)
Interacts with: UBQLN4 (Y2H) [PMID 16713569]